# TLN1
Organism: Homo sapiens
Identifier: Q9Y490
Protein name: Talin-1

Regulation collected from pathway and interaction resources:
1. CDK5 (Cyclin-dependent kinase 5) activates TLN1 [HPRD, PhosphoSite, REACH, RLIMS-P, SIGNOR, Sparser, iPTMnet, phosphoELM; PMID 19363486, 24793790, 29511352, 33396266, 33410333]
2. PXN (Paxillin) activates TLN1 [Adhesome, BioGRID, Cui2007, HINT, HPRD, Wang; PMID 7534286, 8641358, 9054445, 15163412, 22761432]
3. PTK2 (Focal adhesion kinase 1) activates TLN1 [Adhesome, Cui2007, HPRD, PhosphoPoint, SIGNOR, Wang; PMID 7622520, 9442086, 15688067]
4. APBB1IP (Amyloid beta A4 precursor protein-binding family B member 1-interacting protein) activates TLN1 [HINT, KEGG, Wang; PMID 25520155]
5. CAPN1 (Calpain-1 catalytic subunit) inhibits (majority of sources) or activates TLN1 [Adhesome, Cui2007, Wang; PMID 15448700]
6. CAPN2 (Calpain-2 catalytic subunit) activates (majority of sources) or inhibits TLN1 [Adhesome, Cui2007, KEGG; PMID 14993287]
7. DAPK1 (Death-associated protein kinase 1) inhibits TLN1 [SPIKE; PMID 16476779]
8. EGFR (Epidermal growth factor receptor) acts on TLN1 [DOMINO, PhosphoPoint, SPIKE; PMID 16273093]
9. ERBB2 (Receptor tyrosine-protein kinase erbB-2) acts on TLN1 [DOMINO, PhosphoPoint, SPIKE; PMID 16273093]
10. PRKCA (Protein kinase C alpha type) activates TLN1 [Adhesome, Wang; PMID 3080999]
11. PTK2B (Protein-tyrosine kinase 2-beta) acts on TLN1 [Adhesome, HPRD, PhosphoPoint; PMID 9442086]
12. SRC (Proto-oncogene tyrosine-protein kinase Src) activates TLN1 [Sparser, Wang; PMID 32965214]
13. Signalling regulators without a cited paper, each activates TLN1: CAPNS1, EZR, PIP5K1A, PIP5K1B, PRKCD, PRKCE, PRKCQ, PRKD1, PTPN1, RAC1, RHOA [Wang]
14. Signalling regulators without a cited paper, each inhibits TLN1: CAST, PRKACB, PRKACG, PRKAR1A, PRKAR1B, PRKAR2A, PRKAR2B [Wang]
15. AR (Androgen receptor) regulates transcription of TLN1 [HTRIdb; PMID 20610535]
16. FOXF2 (Forkhead box protein F2) induces transcription of TLN1 [ExTRI, NTNU.Curated; PMID 11278651]
17. hsa-miR-16 targets the mRNA of TLN1 [miRTarBase; PMID 33192091]
18. Phosphorylation at Ser425 by CDK5 [HPRD, PhosphoSite, REACH, RLIMS-P, SIGNOR, Sparser, phosphoELM; PMID 19363486, 24793790, 29511352, 33396266, 33410333]
19. Binding partners, no direction known: ACTA1 [HPRD, Wang; PMID 10581178]; ACTB [Adhesome, Wang; PMID 2121138]; ACTG1 [Cui2007, Wang]; ACTN1 [Cui2007, Wang]; APAF1 [Cui2007, Wang]; CEACAM1 [Adhesome, Wang; PMID 15687237]; FN1 [Lit-BM-17, Wang; PMID 19738201]; INPP5J [Cui2007, Wang]; ITGA1 [Adhesome, Cui2007, HPRD, Wang; PMID 11336656]; ITGA2 [Adhesome, Wang; PMID 18840708]; LAYN [Adhesome, Wang; PMID 9786953]; LRP2 [HPRD, SPIKE; PMID 10827173, 16713569]; PIP5K1C [Adhesome, BioGRID, IntAct, Wang; PMID 15618517, 16616931, 23572508, 35044719]; PKD1 [Adhesome, HPRD, Wang; PMID 11113628]; TES [Adhesome, HPRD, Wang; PMID 12571287, 12695497]; VCL [Adhesome, BioGRID, CA1, Cui2007, HINT, HPRD, KEGG, Wang; PMID 10497223, 10592173, 2512301, 6425696, 26923917, 15070891, 15163412, 18056416, 22334306, 26496610, 35271311, 15988023]

Intercellular roles and location: ecm, extracellular, intracellular, intracellular intercellular related, ligand, receptor
SIGNOR pathways: Integrin Signaling
NetPath pathways: Epidermal growth factor receptor (EGFR); Thymic stromal lymphopoietin (TSLP)